Target: DHX40
Organism: Homo sapiens
Identifier: Q8IX18
Protein name: Probable ATP-dependent RNA helicase DHX40

Regulation collected from pathway and interaction resources:
1. HIF1A (Hypoxia-inducible factor 1-alpha) regulates transcription of DHX40 [HOCOMOCO, HTRIdb, PAZAR, DoRothEA confidence C; PMID 19828020]

Intercellular roles and location: intracellular